# Lercanidipine (INN)
KEGG drug D08111
Also called: Lercanil (TN)

[Properties]
Formula: C36H41N3O6
Exact mass: 611.2995
Mol weight: 611.7272

[Efficacy]
Antihypertensive, Calcium channel blocker

[Targets]
CACNA1-L

[Pathways of the targets]
Calcium signaling pathway (hsa04020)
Cardiac muscle contraction (hsa04260)
Adrenergic signaling in cardiomyocytes (hsa04261)
Vascular smooth muscle contraction (hsa04270)

[Metabolism]
Enzyme: CYP3A

[Interactions]
Drug interaction

[Class]
Cardiovascular agent
DG01575  Calcium channel blocker
DG03231  Antihypertensive
DG01928  Dihydropyridine calcium channel blocker
Metabolizing enzyme substrate
DG01633  CYP3A/CYP3A4 substrate

[Classification]
Anatomical Therapeutic Chemical (ATC) classification > C CARDIOVASCULAR SYSTEM > C08 CALCIUM CHANNEL BLOCKERS > C08C SELECTIVE CALCIUM CHANNEL BLOCKERS WITH MAINLY VASCULAR EFFECTS > C08CA Dihydropyridine derivatives > C08CA13 Lercanidipine
Drug groups > Cardiovascular agent > DG01575  Calcium channel blocker > DG00326  Lercanidipine
Drug groups > Cardiovascular agent > DG03231  Antihypertensive > DG01928  Dihydropyridine calcium channel blocker > DG00326  Lercanidipine
Drug groups > Metabolizing enzyme substrate > DG01633  CYP3A/CYP3A4 substrate > DG00326  Lercanidipine
Target-based classification of drugs > Ion channels > Voltage-gated ion channels > Calcium channels > CACNA1-L
Drug metabolizing enzymes and transporters [br08309.html] > Drug metabolizing enzymes

[Comment]
Dihydropyridine derivative
ATC code: C08CA13
Chemical structure group: DG00326

[Cross-references]
CAS: 100427-26-7
PubChem: 96024801
LigandBox: D08111
NIKKAJI: J248.074C
